A lipid-related gene of Rattus norvegicus (LIPID MAPS Proteome Database).

EC Number: 2.3.1.26
Catalytic Activity: Acyl-CoA + cholesterol = CoA + cholesterol ester.
Function: Plays a role in lipoprotein assembly and dietary cholesterol absorption. In addition to its acyltransferase activity, it may act as a ligase. May provide cholesteryl esters for lipoprotein secretion from hepatocytes and intestinal mucosa (By similarity)
Similarity: Belongs to the membrane-bound acyltransferase family. Sterol o-acyltransferase subfamily
Subcellular Location: Endoplasmic reticulum membrane; Multi-pass membrane protein.
Subunit: May form homo- or heterodimers
KEGG pathways: Steroid biosynthesis
GO function: cholesterol O-acyltransferase activity (IEA); sterol O-acyltransferase activity (IDA)
GO process: cholesterol metabolic process (IDA); response to nutrient (IEP)
GO component: endoplasmic reticulum (IDA); integral component of membrane (IEA)
Domains: Membrane bound O-acyl transferase, MBOAT; Sterol O-acyltransferase, ACAT/DAG/ARE types

Together, these records describe Soat2, sterol O-acyltransferase 2 (Rattus norvegicus).